Folate biosynthesis in an unnamed organism
Subsystem of Model Exported from COBRA Toolbox (BioModels MODEL2408040004), a genome-scale metabolic model of an unnamed organism. It holds 15 reactions and 9 genes.

1. FOLATE1, EC 3.5.4.16
   H2O + Guanosine 5'-triphosphate → Formamidopyrimidine nucleoside triphosphate  (cytoplasm)
   Genes: COBRAProtein318

2. FOLATE2, EC 3.5.4.16
   H2O + Formamidopyrimidine nucleoside triphosphate → Formate + 2,5-Diaminopyrimidine nucleoside triphosphate  (cytoplasm)
   Genes: COBRAProtein318

3. FOLATE3, EC 3.5.4.16
   2,5-Diaminopyrimidine nucleoside triphosphate → 2,5-Diamino-6-(5'-triphosphoryl-3',4'-trihydroxy-2'-oxopentyl)-amino-4-oxopyrimidine  (cytoplasm)
   Genes: COBRAProtein318

4. FOLATE4, EC 3.5.4.16
   2,5-Diamino-6-(5'-triphosphoryl-3',4'-trihydroxy-2'-oxopentyl)-amino-4-oxopyrimidine → H2O + 2-Amino-4-hydroxy-6-(erythro-1,2,3-trihydroxypropyl)dihydropteridine triphosphate  (cytoplasm)
   Genes: COBRAProtein318

5. FOLATE5
   3 H2O + 2-Amino-4-hydroxy-6-(erythro-1,2,3-trihydroxypropyl)dihydropteridine triphosphate → 3 Orthophosphate + Dihydroneopterin phosphate  (cytoplasm)

6. FOLATE6, EC 3.1.3.1
   3 H2O + 2-Amino-4-hydroxy-6-(erythro-1,2,3-trihydroxypropyl)dihydropteridine triphosphate → 3 Orthophosphate + 2-Amino-4-hydroxy-6-(D-erythro-1,2,3-trihydroxypropyl)-7,8-dihydropteridine  (cytoplasm)
   Genes: COBRAProtein319

7. FOLATE7, EC 4.1.2.25
   2-Amino-4-hydroxy-6-(D-erythro-1,2,3-trihydroxypropyl)-7,8-dihydropteridine → Glycolaldehyde + 2-Amino-4-hydroxy-6-hydroxymethyl-7,8-dihydropteridine  (cytoplasm)
   Genes: COBRAProtein320

8. FOLATE8, EC 2.7.6.3
   Adenosine 5'-triphosphate + 2-Amino-4-hydroxy-6-hydroxymethyl-7,8-dihydropteridine → Adenosine 5'-monophosphate + 2-Amino-7,8-dihydro-4-hydroxy-6-(diphosphooxymethyl)pteridine  (cytoplasm)
   Genes: COBRAProtein321

9. FOLATE9, EC 2.5.1.15
   4-Aminobenzoate + 2-Amino-7,8-dihydro-4-hydroxy-6-(diphosphooxymethyl)pteridine → Pyrophosphate + Dihydropteroate  (cytoplasm)
   Genes: COBRAProtein322

10. FOLATE11, EC 6.3.2.17, 6.3.2.12
   Adenosine 5'-triphosphate + L-Glutamate + Dihydropteroate → Adenosine 5'-diphosphate + Orthophosphate + Dihydrofolate  (cytoplasm)
   Genes: COBRAProtein323

11. FOLATE12, EC 1.5.1.3
   NADP+ + Dihydrofolate ⇌ Hydron + NADPH + Folate  (cytoplasm)
   Genes: COBRAProtein324

12. FOLATE13, EC 1.5.1.3
   Hydron + NADPH + Dihydrofolate ⇌ NADP+ + Tetrahydrofolate  (cytoplasm)
   Genes: COBRAProtein324

13. FOLATE10, EC 2.5.1.15
   4-Aminobenzoate + 2-Amino-4-hydroxy-6-hydroxymethyl-7,8-dihydropteridine → H2O + Dihydropteroate  (cytoplasm)
   Genes: COBRAProtein322

14. FOLATE20, EC 2.6.1.85
   L-Glutamine + Chorismate → L-Glutamate + 4-Amino-4-deoxychorismate  (cytoplasm)
   Genes: COBRAProtein329

15. FOLATE21, EC 4.1.3.38
   4-Amino-4-deoxychorismate → Pyruvate + 4-Aminobenzoate  (cytoplasm)
   Genes: COBRAProtein330

Genes: COBRAProtein318, COBRAProtein319, COBRAProtein320, COBRAProtein321, COBRAProtein322, COBRAProtein323, COBRAProtein324, COBRAProtein329, COBRAProtein330